Relations of Homo sapiens RPL41P1 in Comparative Toxicogenomics Database, through Pathway Commons

RPL41P1 is affected by bisphenol A [PMID 29718440]; methylparaben [PMID 31745603]; sodium arsenite [PMID 34032870].